OptFlux repository model iCyn731: Alanine, aspartate and glutamate metabolism
Organism: an organism that the file does not name
14 reactions and 19 genes.
The model file names no subsystems; reactions are grouped by the subsystem or pathway that their identifiers have in BiGG, VMH, KEGG or MetaCyc, so a group may be only a fragment of its pathway.

1. L-Alanine:NAD+ oxidoreductase (deaminating) (rxn00278), EC 1.4.1.1
   H2O + NAD + L-Alanine <=> NH3 + NADH + Pyruvate + H+  (cytosol)
   Genes: Cyan7425_1177

2. L-Alanine:glyoxylate aminotransferase (rxn00272), EC 2.6.1.44
   L-Alanine + Glyoxalate <=> Pyruvate + Glycine  (cytosol)

3. Succinate-semialdehyde:NADP+ oxidoreductase (rxn00509), EC 1.2.1.16
   H2O + NADP + 4-Oxobutanoate => 2 H+ + NADPH + Succinate  (cytosol)
   Genes: Cyan7425_2711

4. L-Aspartate:2-oxoglutarate aminotransferase (rxn00260), EC 2.6.1.1
   2-Oxoglutarate + L-Aspartate <=> L-Glutamate + Oxaloacetate  (cytosol)
   Genes: Cyan7425_1578 or Cyan7425_4061

5. L-Glutamate:ammonia ligase (ADP-forming) (rxn00187), EC 6.3.1.2
   L-Glutamate + NH3 + ATP => H+ + L-Glutamine + ADP + Phosphate  (cytosol)
   Genes: Cyan7425_1839

6. L-aspartate:L-glutamine amido-ligase (AMP-forming) (rxn00416), EC 6.3.5.4
   L-Aspartate + H2O + ATP + L-Glutamine => L-Glutamate + H+ + PPi + AMP + L-Asparagine  (cytosol)
   Genes: Cyan7425_1026 or Cyan7425_2952 or Cyan7425_3874 or Cyan7425_4960

7. L-Glutamate:NADP+ oxidoreductase (deaminating) (rxn00184), EC 1.4.1.4
   L-Glutamate + H2O + NADP <=> 2-Oxoglutarate + NH3 + H+ + NADPH  (cytosol)
   Genes: Cyan7425_4908

8. L-Glutamate 1-carboxy-lyase (rxn00194), EC 4.1.1.19
   L-Glutamate + H+ => CO2 + GABA  (cytosol)
   Genes: Cyan7425_3934

9. L-asparaginase (rxn00342), EC 3.5.1.1
   H2O + L-Asparagine => L-Aspartate + NH3  (cytosol)
   Genes: Cyan7425_4556 or Cyan7425_0896

10. L-Aspartic acid:oxygen oxidoreductase (deaminating) (rxn00262), EC 1.4.3.16
   L-Aspartate + H2O + O2 => Oxaloacetate + NH3 + H2O2  (cytosol)
   Genes: Cyan7425_2375

11. L-Citrulline:L-aspartate ligase (AMP-forming) (rxn01434), EC 6.3.4.5
   L-Aspartate + ATP + Citrulline => H+ + PPi + AMP + L-Argininosuccinate  (cytosol)
   Genes: Cyan7425_1848

12. N-(L-Argininosuccinate) arginie-lyase (rxn00802), EC 4.3.2.1
   L-Argininosuccinate <=> L-Arginine + Fumarate  (cytosol)
   Genes: Cyan7425_2754

13. L-Glutamine:D-fructose-6-phosphate aminotransferase (hexose (rxn00555), EC 2.6.1.16
   L-Glutamine + D-fructose-6-phosphate => L-Glutamate + D-Glucosamine phosphate  (cytosol)
   Genes: Cyan7425_2634

14. glutaminase (rxn00189), EC 3.5.1.2
   H2O + L-Glutamine => L-Glutamate + NH3  (cytosol)
   Genes: Cyan7425_0660 or Cyan7425_1969

Genes: Cyan7425_1578, Cyan7425_4061, Cyan7425_2375, Cyan7425_1177, Cyan7425_1026, Cyan7425_2952, Cyan7425_3874, Cyan7425_4960, Cyan7425_1848, Cyan7425_2711, Cyan7425_1839, Cyan7425_2634, Cyan7425_4908, Cyan7425_0660, Cyan7425_1969, Cyan7425_4556, Cyan7425_0896, Cyan7425_2754, Cyan7425_3934